One subsystem of iAF1260, a genome-scale metabolic model of Escherichia coli str. K-12 substr. MG1655: 10 reactions and 11 genes.

reaction | equation | compartment | EC | gene rule | PMID
Alanine racemase | L-Alanine <=> D-Alanine | cytosol | 5.1.1.1 | alr or dadX | -
D-Amino acid dehydrogenase | D-Alanine + FAD + H2O => FADH2 + Ammonium + Pyruvate | cytosol | 1.4.99.1 | dadA | -
L-alanine transaminase | 2-Oxoglutarate + L-Alanine <=> L-Glutamate + Pyruvate | cytosol | 2.6.1.2 | - | -
Aspartate transaminase | 2-Oxoglutarate + L-Aspartate <=> L-Glutamate + Oxaloacetate | cytosol | 2.6.1.1 | aspC | -
L-asparaginase | L-Asparagine + H2O => L-Aspartate + Ammonium | periplasm | 3.5.1.38, 3.5.5.4, 3.5.1.1 | ansB | -
Valine-pyruvate aminotransferase | 3-Methyl-2-oxobutanoate + L-Alanine => Pyruvate + L-Valine | cytosol | 2.6.1.66 | avtA | -
L-aspartase | L-Aspartate => Fumarate + Ammonium | cytosol | 4.3.1.1 | aspA | -
L-asparaginase | L-Asparagine + H2O => L-Aspartate + Ammonium | cytosol | 3.5.1.38, 3.5.5.4, 3.5.1.1 | iaaA or ansA | -
Asparagine synthase (glutamine-hydrolysing) | L-Aspartate + ATP + L-Glutamine + H2O => AMP + L-Asparagine + L-Glutamate + H+ + Diphosphate | cytosol | 6.3.5.4 | asnB | -
Asparagine synthetase | L-Aspartate + ATP + Ammonium => AMP + L-Asparagine + H+ + Diphosphate | cytosol | 6.3.1.1, 6.3.5.4 | asnA | -

Subsystem: Alanine and Aspartate Metabolism